PrnD, Rieske N-oxygenase (MITE MITE0000452; uniprot A8W2Z3, genpept ABW69177.1)

Organism: Pseudomonas chlororaphis
Cluster: pyrrolnitrin (MIBiG BGC0000924)
Cofactors: Flavin mononucleotide, NADP, Fe, FeS
PrnD (aminopyrrolnitrin oxygenase) catalyzes the final N-oxygenation step in pyrrolnitrin biosynthesis, converting aminopyrrolnitrin into pyrrolnitrin by oxidation of an arylamine to an arylnitro group

Reaction 1: monooxygenation, oxidation. Oxidation of the arylamine group of aminopyrrolnitrin to the corresponding arylnitro group in pyrrolnitrin.
  Nc1c(Cl)cccc1-c1c[nH]cc1Cl => O=[N+]([O-])c1c(Cl)cccc1-c1c[nH]cc1Cl (Oxidation of the arylamine group of aminopyrrolnitrin to the corresponding arylnitro group in pyrrolnitrin)
  reaction SMARTS: [#6:1]1:[#6:5]:[#6:6](-[Cl:9]):[#6:4](-[#7]):[#6:2](-[#6:7]2:[#6:11]:[#7:10]:[#6:12]:[#6:13]:2-[Cl:14]):[#6:3]:1>>[#6:6]1(-[Cl:9]):[#6:4](-[#7;+](-[#8;-])=[#8]):[#6:2](-[#6:7]2:[#6:11]:[#7:10]:[#6:12]:[#6:13]:2-[Cl:14]):[#6:3]:[#6:1]:[#6:5]:1
  Rhea 46136
  evidence: Heterologous expression, In vitro assay, Site-directed mutagenesis; doi:10.1074/jbc.M505334200

References: doi:10.1074/jbc.M505334200, doi:10.1111/j.1574-6941.2009.00792.x.